MAP kinase signaling in SC plasticity
Mitogen Activated Protein Kinase Family Proteins and c-jun Signaling in Injury-induced Schwann Cell Plasticity. Hye Jeong Lee, et al. Exp Neurobiol. 2014 Jun;23(2):130-137. PMC4065826, F2

MAP kinase signaling in SC plasticity. NRG1-ErbB2 signaling regulates SC plasticity via c-jun expression which is mediated by JNK and p38 kinase pathways. c-jun increases the expression of GDNF and LIF but suppresses the crucial transcription factor for myelination, Krox20, thereby inducing SC dedifferentiation. The Raf-ERK pathway is involved in the expression of cell cycle proteins and chemotactic factors such as Ccl2.

Automatic matches of the figure's words to Homo sapiens gene names (unchecked): LIF, GDNF, JUN, UNK, NRG1, CCL2
